Increase, Programmed cell death
Key event 1864, AOP-Wiki

Level of organisation: Cellular
Upstream events: Increase, DNA damage
Downstream events: Decrease, Reproduction

Part of:
- Deposition of ionising energy  leading to population decline via programmed cell death (AOP 388, as key event)